N-acetyllactosaminide alpha-2,3-sialyltransferase (gene LST, UniProt P72097, HMDBP14359); also called CMP-N-acetylneuraminate:beta-galactoside alpha-2,3-sialyltransferase, Lipooligosaccharide sialyltransferase, CMP-Neu5Ac:beta-galactoside alpha-2,3-sialyltransferase, LOS sialyltransferase

Organism: Neisseria meningitidis MC58
EC: 2.4.3.6
Specific function: Catalyzes the transfer of sialic acid from the substrate CMP-N-acetylneuraminate to the terminal galactose residue of the lacto-N-neotetraose branch of surface lipooligosaccharide (LOS), forming an alpha-2,3-sialyl linkage. Thus, functions in the sialylation of LOS, which plays a role in the evasion of the host immune response by protecting N.meningitidis from complement-mediated serum killing and from phagocytic killing by neutrophils. In vitro, can use a number of different synthetic acceptors with lactose or galactose as the saccharide portion, but shows a strong preference for the N-acetyllactosamine containing acceptor.
Domains: Glyco_transf_52 (PF07922)

Pathways:
lipooligosaccharide biosynthesis

Gene Ontology:
Biological process: lipopolysaccharide biosynthetic process
Cellular component: cell outer membrane
Molecular function: N-acetyllactosaminide alpha-2,3-sialyltransferase activity

References:
PMID 10710307, PMID 17038831, PMID 16645985, PMID 8910446, PMID 12065517, PMID 21880735